Drug: Rabeprazole (INN)
KEGG drug D08463
Also called: Eraloc (TN)

## Properties
* Formula: C18H21N3O3S
* Exact mass: 359.1304
* Mol weight: 359.44

## Efficacy
* Antisecretory (gastric acid), Anti-ulcerative, Proton pump inhibitor

## Targets
* ATP4

## Pathways of the targets
* Collecting duct acid secretion (hsa04966)
* Gastric acid secretion (hsa04971)

## Metabolism
* Enzyme: CYP2C19, CYP3A4

## Class
* Gastrointestinal agent
* DG01975  Agents for peptic ulcer
* DG01646  Proton pump inhibitor (PPI)
* Metabolizing enzyme substrate
* DG01639  CYP2C19 substrate
* DG01633  CYP3A/CYP3A4 substrate
* DG02913  CYP3A4 substrate

## Classification
* Anatomical Therapeutic Chemical (ATC) classification > A ALIMENTARY TRACT AND METABOLISM > A02 DRUGS FOR ACID RELATED DISORDERS > A02B DRUGS FOR PEPTIC ULCER AND GASTRO-OESOPHAGEAL REFLUX DISEASE (GORD) > A02BC Proton pump inhibitors > A02BC04 Rabeprazole
* Drug groups > Gastrointestinal agent > DG01975  Agents for peptic ulcer > DG01646  Proton pump inhibitor (PPI) > DG00022  Rabeprazole
* Drug groups > Metabolizing enzyme substrate > DG01639  CYP2C19 substrate > DG00022  Rabeprazole
* Drug groups > Metabolizing enzyme substrate > DG01633  CYP3A/CYP3A4 substrate > DG02913  CYP3A4 substrate > DG00022  Rabeprazole
* Target-based classification of drugs > Enzymes > Hydrolases (EC3) > ATPase > ATP4
* Drug metabolizing enzymes and transporters [br08309.html] > Drug metabolizing enzymes

## Comment
* Benzimidazole derivative
* Same as: C07864
* ATC code: A02BC04
* Chemical structure group: DG00022
* Product (DG00022): D00724<JP/US>

## Cross-references
* CAS: 117976-89-3
* PubChem: 96025149
* ChEBI: 8768
* LigandBox: D08463
* J-GLOBAL: J395.966J
